Relations of Homo sapiens YIF1A in Comparative Toxicogenomics Database, through Pathway Commons

YIF1A is affected by N(alpha)-methyl-L-tryptophan [PMID 31054353]; acrylamide [PMID 32763439]; aristolochic acid A [PMID 33212167]; atrazine [PMID 22378314, 25929836]; cisplatin [PMID 27392435]; cobalt dichloride [PMID 19376846]; copper(II) sulfate [PMID 19549813]; cyclosporin A [PMID 25562108]; cytarabine [PMID 21198554]; diazinon [PMID 22964155]; doxorubicin [PMID 29803840]; temozolomide [PMID 31758290]; thapsigargin [PMID 22378314]; urethane [PMID 28818685]; valproic acid [PMID 23179753, 28001369, 29154799].